Reaction: N-alpha-Benzoyl-DL-arginine (MNXM1099616) + 4-nitroaniline (MNXM2087) = N-alpha-Benzoyl-DL-Arg-p-nitroanilide (MNXM1099617) + H2O (WATER)
Not balanced or not checked.
Compounds:
- N-alpha-Benzoyl-DL-arginine (MNXM1099616; sabiorkM:29931)
- 4-nitroaniline (MNXM2087; chebi:17064), C6H6N2O2, charge 0, SMILES NC1=CC=C([N+](=O)[O-])C=C1
- N-alpha-Benzoyl-DL-Arg-p-nitroanilide (MNXM1099617; sabiorkM:29932)
- H2O (WATER; mnx:WATER), H2O, charge 0, SMILES [H]O[H]

The same reaction in each source database:
- SABIO-RK: H2O + N-alpha-Benzoyl-DL-Arg-p-nitroanilide = 4-Nitroaniline + N-alpha-Benzoyl-DL-arginine

Names: trypsin
EC numbers: 3.4.21.4 (trypsin)
Source identifiers: SABIO-RK 14174
MetaNetX MNXR172074
